Margarine
Rattus norvegicus, Comparative Toxicogenomics Database, MeSH D008383

Margarine affects the expression of mRNA:
- Mog, Plp1 (PMID 12168687)

Margarine results in increased expression of mRNA:
- Lepr (PMID 23038630)

Margarine results in increased expression of protein:
- Npy (PMID 23038630)

Interactions in context:
- [Margarine co-treated with Dietary Fats] results in increased expression of CD36 mRNA (PMID 24450870)
- [Margarine co-treated with Dietary Fats] results in increased expression of CPT1A mRNA (PMID 24450870)
- [Margarine co-treated with Dietary Fats] results in increased expression of FGF21 mRNA (PMID 24450870)
- [Margarine co-treated with Dietary Fats] results in increased expression of GCK mRNA (PMID 24450870)
- Margarine inhibits the reaction [Dietary Fats results in decreased expression of INSR mRNA] (PMID 24450870)
- Margarine inhibits the reaction [Dietary Fats results in increased secretion of LEP protein] (PMID 23038630)
- [Margarine co-treated with Dietary Fats] results in increased expression of PDK4 mRNA (PMID 24450870)
- [Margarine co-treated with Dietary Fats] results in increased expression of POMC mRNA (PMID 23038630)
- [Margarine co-treated with Dietary Fats] results in increased expression of SREBF1 mRNA (PMID 24450870)

Effects on cell and tissue processes:
- Margarine affects feeding behavior (PMID 23038630)
- Margarine results in increased positive regulation of adipose tissue development, in Subcutaneous Fat (PMID 24450870)
- Margarine results in increased positive regulation of cell population proliferation, in Arcuate Nucleus of Hypothalamus, Neurons (PMID 23038630)
- Margarine inhibits the reaction [Dietary Fats results in increased positive regulation of lipid storage], in Subcutaneous Fat (PMID 24450870)
- Margarine results in decreased positive regulation of multicellular organism growth (PMID 23038630)
- Margarine results in decreased response to lipid, in Liver (PMID 24450870)
- Margarine results in decreased response to lipid, in Adipose Tissue, White (PMID 24450870)
- Margarine results in decreased response to lipid, in Hypothalamus (PMID 23038630)
- [Margarine results in decreased response to lipid] which results in decreased susceptibility to Dietary Fats, in Liver (PMID 24450870)
- [Margarine results in decreased response to lipid] which results in decreased susceptibility to Dietary Fats, in Adipose Tissue, White (PMID 24450870)
- [Margarine results in decreased response to lipid] which results in decreased susceptibility to Dietary Fats, in Hypothalamus (PMID 23038630)
